morphine biosynthesis

Organisms with evidence: Homo sapiens, Papaver somniferum
Source: MetaCyc

Steps:
1. (S)-reticuline + oxygen + a reduced [NADPH-hemoprotein reductase] => 1,2-dehydroreticuline + 2 H2O + an oxidized [NADPH-hemoprotein reductase] (EC 1.14.19.54; RXN-8142)
   enzyme: reticuline 1,2-dihydroreticulin synthase, gene not recorded (protein reticuline epimerase)
   enzyme: 1,2-dehydroreticuline synthase, gene not recorded
   enzyme: reticuline 1,2-dihydroreticulin synthase [Papaver rhoeas], encoded by DRS
   enzyme: reticuline 1,2-dihydroreticulin synthase [Papaver somniferum], encoded by CYP82Y2
2. 1,2-dehydroreticuline + NADPH + H+ <=> (R)-reticuline + NADP+ (EC 1.5.1.27; 1.5.1.27-RXN)
   enzyme: 1,2-dehydroreticuline reductase, gene not recorded; inhibited by salutaridine, (R)-reticuline, (S)-reticuline
   enzyme: reticuline 1,2-dihydroreticulin  reductase, gene not recorded (protein reticuline epimerase)
   enzyme: reticuline 1,2-dihydroreticulin  reductase [Papaver rhoeas], encoded by DRR; located in cytosol
   enzyme: reticuline 1,2-dihydroreticulin  reductase [Papaver somniferum], encoded by CYP82Y2
3. (R)-reticuline + oxygen + a reduced [NADPH-hemoprotein reductase] => salutaridine + 2 H2O + an oxidized [NADPH-hemoprotein reductase] (EC 1.14.19.67; 1.1.3.35-RXN)
   enzyme: salutaridine synthase [Papaver somniferum], encoded by CYP719B1 (B1NF18); inhibited by carbon monoxide, prochloraz, menadione, ancymidol
   enzyme: salutaridine synthase [Homo sapiens], encoded by CYP3A4 (P08684); located in endoplasmic reticulum membrane, cytoplasm, endoplasmic reticulum
4. H+ + NADPH + salutaridine <=> NADP+ + salutaridinol (EC 1.1.1.248; 1.1.1.248-RXN)
   enzyme: salutaridine:NADPH 7-oxidoreductase [Papaver somniferum], encoded by SALR (Q071N0); located in cytosol
5. salutaridinol + acetyl-CoA => 7-O-acetylsalutaridinol + coenzyme A (EC 2.3.1.150; 2.3.1.150-RXN)
   enzyme: acetyl-CoA:salutaridinol-7-O-acetyltransferase [Papaver somniferum], encoded by SALAT (Q94FT4); inhibited by Cu2+, 8-hydroxyquinoline, Zn2+, thebaine, salutaridine, diethyldithiocarbamate, codeinone, o-phenanthroline, Cd2+
6. 7-O-acetylsalutaridinol => H+ + thebaine + acetate (EC 4.2.99.24; RXN-8144)
   enzyme: thebaine synthase [Papaver somniferum], encoded by THS1 (A0A2U9GHG9), THS2 (A0A2U9GGW3)
7. thebaine + 2-oxoglutarate + oxygen => neopinone + formaldehyde + succinate + CO2 (EC 1.14.11.31; RXN-8147)
   enzyme: thebaine 6-O-demethylase, gene not recorded; cofactors: Fe2+
   enzyme: thebaine 6-O-demethylase [Papaver somniferum], encoded by T6ODM
8. neopinone => codeinone (RXN-8150)
   enzyme: neopinone isomerase, gene not recorded
9. H+ + NADPH + codeinone <=> NADP+ + codeine (EC 1.1.1.247; 1.1.1.247-RXN)
   enzyme: codeine:NADP+ oxidoreductase [Papaver somniferum], encoded by COR1.1 (C5167_031384); located in cytosol
10. codeine + 2-oxoglutarate + oxygen => morphine + formaldehyde + succinate + CO2 (EC 1.14.11.32; RXN-8152)
   enzyme: codeine O-demethylase, gene not recorded; cofactors: Fe2+
   enzyme: codeine O-demethylase [Papaver somniferum], encoded by CODM
11. thebaine + 2-oxoglutarate + oxygen => oripavine + formaldehyde + succinate + CO2 (EC 1.14.11.32; RXN-8149)
   enzyme: thebane O-demethylase, gene not recorded (protein codeine O-demethylase); cofactors: Fe2+
   enzyme: thebane O-demethylase [Papaver somniferum], encoded by CODM
   follows step 6
12. oripavine + 2-oxoglutarate + oxygen => morphinone + formaldehyde + succinate + CO2 (EC 1.14.11.31; RXN-8151)
   enzyme: oripavine 6-O-demethylase, gene not recorded (protein thebaine 6-O-demethylase); cofactors: Fe2+
   enzyme: oripavine 6-O-demethylase [Papaver somniferum], encoded by T6ODM
13. NAD(P)H + morphinone + H+ <=> NAD(P)+ + morphine (EC 1.1.1.218; MORPHINE-6-DEHYDROGENASE-RXN)
   enzyme: morphine:NAD(P)+ 6-oxidoreductase [Papaver somniferum], encoded by COR1.1 (C5167_031384); located in cytosol

Genes (12): DRS, CYP82Y2, DRR, CYP719B1, CYP3A4, SALR, SALAT, THS1, THS2, T6ODM, COR1.1, CODM

Identifier: PWY-5270
Synonyms: opioids biosynthesis
Pathway class: Isoquinoline and Benzylisoquinoline Alkaloid Biosynthesis
Linked pathways: (R)-reticuline -> laudanine biosynthesis; (S)-reticuline -> (S)-reticuline biosynthesis I
Expected taxonomic range: Mammalia; Papaveraceae
Expected taxonomic range: Papaveraceae
References: PMID 15937106, 26147354, 20228795, 11498543, 12880320, 26113639

Summary:
Morphine is an alkaloid found only in opium poppy ( Papaver somniferum) and related species (e.g., Papaver somniferum setigerum). Opium alkaloids, including morphine, are known to act as chemical defense compounds to protect opium poppy against various herbivores.

In response to stress, the capsules of opium poppies immediately metabolize morphine to dimeric morphine species, called bismorphine A and bismorphine B. These compounds bind to the cell wall polysaccharide pectins, resulting in cross-linking pectins to each other through bismorphine bridges and leading to resistance against hydrolysis by pectinase [PMID 11498543, 12880320].

Morphine is an extremely potent opiate analgesic psychoactive drug in mammals, due to its strong binding to the opioid receptors, a group of G-protein coupled receptors. Morphine and its precursor codeine are used extensively in medicine to relieve severe or agonizing pain and suffering. Although pharmaceutical synthesis of these compounds has been successful for many years, a commercially feasible total chemical synthesis of morphine has not been achieved, and these compounds are still extracted from the plants. That fact has stimulated recent interests in dissecting the biosynthetic pathway, and the possible development of a combined chemical and enzymatic synthesis alternative.

The pathway was best studied in Papaver somniferum. The accumulation of morphine in the poppy occurs in laticifer cells, but many of the pathway enzymes and their corresponding gene transcripts are localized in several cell types. The biosynthesis of morphine and related alkaloids in opium poppy occurs via a multistep pathway beginning with the amino acid L-tyrosine. L-tyrosine is converted to (S)-reticuline in 7 steps (see (S)-reticuline biosynthesis I). (S)-reticuline is then converted to its stereomer (R)-reticuline, a unique case among the many benzylisoquinone pathways that are known. The conversion occurs via a 1,2-dehydroreticulinium intermediate, and is catalyzed by reticuline epimerase, a fusion protein between a cytochrome P450 (CYP) and an aldo-keto reductase (AKR) [PMID 26113639, 26147354].

(R)-reticuline is converted to 7-O-acetylsalutaridinol in three steps. Although an enzyme for the conversion from 7-O-acetylsalutaridinol to thebaine has been reported [Fisinger07], thebaine can also be formed spontaneously. At this point there is a potential split in the pathway - depending on the order in which enzymes act, the pathway can proceed either via codeinone and codeine, or via oripavine and morphinone. Kinetic analysis of the enzymes suggests that the codeinone route is active in vivo [PMID 20228795]. All enzymes characterized for this pathway show high substrate specificities and stereo-selectivities. In addition, all four oxidoreductases of this pathway are strictly NADPH-dependent, and NADH cannot take its place.

The last two enzymes of the pathway to be discovered were thebaine 6-O-demethylase and codeine O-demethylase, both members of the Fe(II)/2-oxoglutarate-dependent dioxygenase family [PMID 20228795].

The biosynthetic morphine pathway, that was believed to be restricted to certain members of poppies [Facchini05], was recently demonstrated in human neuroblastoma cells [PMID 15937106]. However, the earlier part of the pathway, leading to production of (S)-reticuline, appears to be different in humans (see (S)-reticuline biosynthesis II).
